# histidine-rich glycoprotein
KEGG ortholog K23410
Symbol: HRG

Diseases
* Inherited thrombophilia (H00223)

Functional classification
* KEGG Orthology (KO) > Brite Hierarchies > Protein families: metabolism > Peptidases and inhibitors
* Peptidases and inhibitors > Peptidase inhibitors > Family I25: cystatin family

Genes in model organisms
* Homo sapiens (human): HRG
* Mus musculus (house mouse): Hrg
* Rattus norvegicus (rat): Hrg, Hrgl1
* Danio rerio (zebrafish): fetub

Cross-references
* GO: 0004869 0043395

References
* Koide T et al. Amino acid sequence of human histidine-rich glycoprotein derived from the nucleotide sequence of its cDNA. Biochemistry 25:2220-5 (1986) PMID:3011081
